Pathway figure: Brain-Derived Neurotropic Factor in Neurodegenerative Disorders
Paper: Brain-Derived Neurotropic Factor in Neurodegenerative Disorders. Abdallah Mohammad Ibrahim, et al. Biomedicines. 2022 May;10(5):1143. PMC9138678, F1
Text mining of the figure suggests these Homo sapiens genes: BDNF, MYD88, MTOR, SRC, EGF
Text mining of the figure suggests these Mus musculus genes: Bdnf, Myd88, Mtor, Src, Egf, Ltp

Caption: The figure shows the pathways by which BDNF signals can promote the survival of neuronal cells. The binding of BDNF to TrkB receptor switches on 3 different signaling pathways: the first pathway is the activation of the (PLC-γ) pathway which increases the level of Ca2+ that will terminate the apoptosis that is caused by inflammatory mediators (dashed lines), achieved by inhibiting the glycogen synthase kinase 3-beta (GSK-3β). The second pathway is activation of mTOR-dependent translation through the (PI3K) pathway, resulting in the transcription of BDNF mRNA. Additionally, the induction of Akt and Erk downstream enhances gene regulation through the NF-κB and CREB transcription factors. The third pathway is regulated by several factors such as zinc, epidermal growth factor, glucocorticoids, and the so called neurotrophic pathway, which is considered to be independent for BDNF as it can transactivate the TrkB and has a role in its signaling. This figure is adapted after modification from open access [].
